PUS7 (Homo sapiens): relations recorded in Comparative Toxicogenomics Database
This database curates links between chemicals and genes. Its gene-to-gene pairs are inferred by rule, often only because both genes are linked to the same chemical, so the cited papers may not show a direct effect.

PUS7 has its expression controlled by FGF2 [PMID 37664457]; INS [PMID 28628672].
PUS7 has its state changed by OGA.
PUS7 is affected by (-)-epigallocatechin 3-gallate [PMID 22079256]; 17beta-estradiol [PMID 23019147, 31614463, 36828454]; 3-isobutyl-1-methyl-7H-xanthine [PMID 28628672]; FR900359 [PMID 37730182]; N(alpha)-methyl-L-tryptophan [PMID 31054353]; all-trans-retinoic acid [PMID 21934132, 23724009, 33167477]; alpha phellandrene [PMID 25075043]; aristolochic acid A [PMID 33212167]; atrazine [PMID 22378314]; azoxystrobin [PMID 33512557]; benzo[a]pyrene [PMID 27901495]; benzo[a]pyrene diol epoxide I [PMID 19150397]; bisphenol A [PMID 25181051, 25594700, 28628672, 36828454, 37567409]; bisphenol F [PMID 28628672]; busulfan [PMID 34097952]; cadmium atom [PMID 35301059]; cisplatin [PMID 27594783]; cobalt dichloride [PMID 19320972]; copper(II) sulfate [PMID 19549813]; coumarin [PMID 35688186]; cyclosporin A [PMID 20106945, 25562108]; dexamethasone [PMID 28628672]; enzyme inhibitor [PMID 23301498]; ethyl methanesulfonate [PMID 23649840]; formaldehyde [PMID 23649840].
PUS7 is affected by hydrogen peroxide [PMID 20044591]; indometacin [PMID 28628672]; ivermectin [PMID 32959892]; menadione [PMID 20044591]; methyl methanesulfonate [PMID 23649840]; paracetamol [PMID 29067470, 33387578]; perfluorononanoic acid [PMID 32588087]; picoxystrobin [PMID 33512557]; potassium chromate [PMID 22079256]; ribonucleotide; rotenone [PMID 33512557]; sunitinib [PMID 31533062]; temozolomide [PMID 31758290]; trichostatin A [PMID 24935251]; urethane [PMID 28818685]; valproic acid [PMID 23179753, 25979313, 29154799]; zearalenone [PMID 36828454].